2,4-dinitrobenzene
Mus musculus, Comparative Toxicogenomics Database, MeSH C509872

Interactions in context:
- 2,4-dinitrobenzene analog binds to and results in increased activity of AHR protein (PMID 11790108)
